Curated chemical-gene interactions, Comparative Toxicogenomics Database
Organism: Sus scrofa

The compound results in decreased phosphorylation of protein:
- PDPK1 (PMID 38972361)

The compound results in decreased expression of protein:
- PTEN (PMID 38972361)

Interactions in context:
- the compound results in decreased expression of and results in decreased phosphorylation of AKT1 protein (PMID 38972361)
- the compound affects the expression of and results in decreased phosphorylation of PIK3R1 protein (PMID 38972361)

Effects on cell and tissue processes:
- the compound affects ATP metabolic process, in Spermatozoa (PMID 38972361)
- [the compound affects ATP metabolic process] which results in decreased abundance of Adenosine Triphosphate, in Spermatozoa (PMID 38972361)
- the compound results in increased peptidyl-tyrosine phosphorylation, in Spermatozoa (PMID 38972361)
- the compound results in decreased sperm capacitation, in Spermatozoa (PMID 38972361)
- the compound results in decreased sperm motility, in Spermatozoa (PMID 38972361)

Compound: oridonin (MeSH C011959)
